Heptyl p-hydroxybenzoate
KEGG compound C14718
Also called: Heptylparaben

Properties:
  Formula: C14H20O3
  Exact mass: 236.1412
  Mol weight: 236.3068

Cross-references:
  CAS: 1085-12-7
  PubChem: 17395717
  ChEBI: 34788
  NIKKAJI: J87.217B
